Caption: Tryptophan metabolic pathways. Tryptophan is metabolized by three pathways. More than 90% of dietary tryptophan is metabolized via the main kynurenine pathway mediated by the indoleamine 2,3-dioxygenase (IDO) and tryptophan 2,3-deoxygenase (TDO) leading to the production of important metabolites, such as kynurenine, kynurenic acid, quinolinic acid, and eventually nicotinamide adenine dinucleotide (NAD+), and picolinic acid; the minor serotonin (5-HT) pathway via tryptophan hydroxylase (TPH), and the third the microbiota-dependent pathways to produce several key metabolites including ligands for the aryl hydrocarbon receptor (AhR)-mediated signaling, indole and its derivative.
Paper: Metabolic Reprogramming, Gut Dysbiosis, and Nutrition Intervention in Canine Heart Disease. Qinghong Li. Front Vet Sci. 2022;9:791754. PMC8886228, F5
Pathway figure: Metabolic Reprogramming, Gut Dysbiosis, and Nutrition Intervention in Canine Heart Disease
